WDR43 (Homo sapiens): relations recorded in Comparative Toxicogenomics Database
Gene-to-gene relations here were derived automatically, often by joining two papers through a shared chemical. They need not mean that one gene acts on the other.

WDR43 has its expression controlled by FGF2 [PMID 37664457].
WDR43 has its state changed by OGA.
WDR43 is affected by 17beta-estradiol [PMID 23019147, 31614463]; 2,2',4,4'-Tetrabromodiphenyl ether [PMID 31675489]; 2,4,6-tribromophenol [PMID 31675489]; 2,4-dibromophenyl 2,4,6-tribromophenyl ether [PMID 31675489]; 3,3',5,5'-tetrabromobisphenol A [PMID 31675489]; FR900359 [PMID 37730182]; Lactic Acid [PMID 30851411]; N(alpha)-methyl-L-tryptophan [PMID 31054353]; acrolein [PMID 32699268, 32845096]; aflatoxin B1 [PMID 20106945, 27153756]; alpha-pinene [PMID 32699268]; antimycin A [PMID 33512557]; aristolochic acid A [PMID 33212167]; bisphenol A [PMID 30903817, 31675489, 37567409]; cisplatin [PMID 27594783]; coumarin [PMID 35688186]; cyclosporin A [PMID 20106945, 25562108]; cylindrospermopsin [PMID 24921660]; decabromodiphenyl ether [PMID 31675489]; deguelin [PMID 33512557]; diethylstilbestrol [PMID 36621641]; enzyme inhibitor [PMID 23301498]; ivermectin [PMID 32959892]; ketoconazole [PMID 36621641]; leflunomide [PMID 28988120].
WDR43 is affected by mesotrione [PMID 34516295]; ozone [PMID 32699268, 32845096]; paracetamol [PMID 21420995, 33387578]; perfluorononanoic acid [PMID 32588087]; ribonucleotide; silicon dioxide [PMID 25895662]; sodium arsenite [PMID 28589171]; sunitinib [PMID 31533062]; tert-butyl hydroperoxide [PMID 15336504]; trichostatin A [PMID 28542535]; urethane [PMID 28818685]; volatile organic compound [PMID 32699268].